A KEGG ortholog group

Diseases
* Ovarian dysgenesis (H00599)

Functional classification
* KEGG Orthology (KO) > Brite Hierarchies > Protein families: genetic information processing > DNA replication proteins
* KEGG Orthology (KO) > Brite Hierarchies > Protein families: genetic information processing > DNA repair and recombination proteins
* Enzymes > 5. Isomerases > 5.6  Isomerases altering macromolecular conformation > 5.6.2  Enzymes altering nucleic acid conformation > 5.6.2.4  DNA 3'-5' helicase
* DNA replication proteins > Eukaryotic type > DNA Replication Initiation Factors > Other initiation factors
* DNA repair and recombination proteins > Eukaryotic type > DSBR (double strand breaks repair) > HR (homologous recombination) > Other HR factors

The ortholog described above: DNA helicase MCM9
KEGG ortholog K10738
Symbol: MCM9
EC: 5.6.2.4

Genes in model organisms
* Homo sapiens (human): MCM9
* Mus musculus (house mouse): Mcm9
* Arabidopsis thaliana (thale cress): MCM9
* Rattus norvegicus (rat): Mcm9
* Danio rerio (zebrafish): mcm9
* Oryza sativa japonica (Japanese rice): MCM9

Cross-references
* GO: 0097362

References
* Nishimura K et al. Mcm8 and Mcm9 form a complex that functions in homologous recombination repair induced by DNA interstrand crosslinks. Mol Cell 47:511-22 (2012) doi:10.1016/j.molcel.2012.05.047
* Park J et al. The MCM8-MCM9 complex promotes RAD51 recruitment at DNA damage sites to facilitate homologous recombination. Mol Cell Biol 33:1632-44 (2013) doi:10.1128/MCB.01503-12
